Cross-talk between autophagy and apoptosis regulates testicular injury/recovery induced by cadmium via PI3K with mTOR-independent pathway
Cross-talk between autophagy and apoptosis regulates testicular injury/recovery induced by cadmium via PI3K with mTOR-independent pathway. Mei Wang, et al. Cell Death Dis. 2020 Jan;11(1):46. PMC6976559, Fig. 8

In vivo, persistent low-dose Cd exposure induces male rat reproductive lesions via eliciting oxidative stress, damaging the morphology of seminiferous tubule, lowering testicular marker enzymes activity in Sertoli cell and germ cell, and decreasing sperm motility and counts. Meanwhile, Cd induces autophagy and apoptosis in testicular cells via restraining mTOR pathway in rats. After one cycle of spermatogenesis 8 weeks without Cd exposure, some reproductive injury has recovered, which indicates that the testis has some self-repair function. In reparative phase, autophagy is significantly diminished. These results suggest that this may be due to the fact that strong autophagy promotes apoptosis and kills cells during Cd exposure period, while mild autophagy antagonizes apoptosis and protects cells during self-recovery period. In vitro, Cd-induced GC-2/TM3/TM4 cells autophagic apoptosis could be rescued by PI3K inhibitor 3-MA inhibiting autophagy; but Cd inhibits autophagy and induces apoptosis in GC-1 cells, and 3-MA protects against Cd-induced GC-1 cell apoptosis by inhibiting autophagy flux. However, mTOR signaling was not linked with GC-1/GC-2/TM3/TM4 cells autophagy. Together, we provide the relationships among autophagy, apoptosis, Cd exposure, spermatogenesis dysfunction, and infertility. These results suggest that cross-talk between autophagy and apoptosis regulates testicular injury/recovery induced by cadmium via PI3K with mTOR-independent pathway, especially in SCs and LC.
